N-methylanthraniloyl-β-D-glucopyranose biosynthesis

Source: MetaCyc pathway diagram

Identifier: PWY-7463

Processes:
1. anthranilate + SAM => N-methylanthranilate + SAH + H+
   catalysed by: anthranilate N-methyltransferase
2. N-methylanthranilate + UDP-α-D-glucose => UDP + N-methylanthraniloyl-β-D-glucopyranose
   catalysed by: UDP-glucose: acyl glucosyltransferase
